volatile benzenoid biosynthesis I (ester formation)

Organisms with evidence: Arabidopsis thaliana, Arabidopsis lyrata, Solanum lycopersicum, Clarkia breweri, Petunia x hybrida, Actinidia chinensis
Source: MetaCyc

Reaction steps:
1. S-adenosyl-L-methionine + benzoate => methyl benzoate + S-adenosyl-L-homocysteine (EC 2.1.1.273; RXN-6722)
   enzyme: S-adenosyl-L-methionine:benzoic acid carboxymethyltransferase, gene not recorded (protein AlBSMT1 subunit)
   enzyme: S-adenosyl-L-methionine:benzoic acid carboxymethyltransferase [Arabidopsis thaliana], encoded by BSMT1 (At3g11480); activated by (-)-methyl jasmonate, alamethicin
   enzyme: S-adenosyl-L-methionine:benzoic acid carboxymethyltransferase [Arabidopsis lyrata], encoded by BSMT1
2. S-adenosyl-L-methionine + salicylate => methylsalicylate + S-adenosyl-L-homocysteine (EC 2.1.1.274; RXN-6723)
   enzyme: S-adenosyl-L-methionine:salicylic acid carboxymethyltransferase [Arabidopsis thaliana], encoded by BSMT1 (At3g11480); activated by alamethicin, (-)-methyl jasmonate
   enzyme: S-adenosyl-L-methionine:salicylic acid carboxymethyltransferase, gene not recorded (protein AlBSMT1 subunit)
   enzyme: salicylate 1-O-methyltransferase [Solanum lycopersicum], encoded by SAMT1 (B5TVE1)
   enzyme: salicylate 1-O-methyltransferase [Arabidopsis lyrata], encoded by BSMT1
3. benzoyl-CoA + benzyl alcohol => benzylbenzoate + coenzyme A (EC 2.3.1.196; RXN-6724)
   enzyme: benzoyl-CoA:benzyl alcohol benzoyltransferase, gene not recorded (protein benzoyl-CoA:alcohol benzoyltransferase)
   enzyme: benzoyl-coenzyme A:benzyl alcohol benzoyltransferase, gene not recorded; inhibited by Zn2+, Ca2+, Co2+, Mg2+, Cu2+
   enzyme: benzoyl-coenzyme A:benzyl alcohol benzoyltransferase [Clarkia breweri], encoded by BEBT
   enzyme: benzoyl-coenzyme A:benzyl alcohol benzoyltransferase [Petunia x hybrida], encoded by BPBT
   enzyme: benzoyl-coenzyme A:benzyl alcohol benzoyltransferase [Actinidia chinensis], encoded by AT16
4. benzyl alcohol + acetyl-CoA => benzyl acetate + coenzyme A (EC 2.3.1.224; RXN-6762)
   enzyme: acetyl-coenzyme A:acetyl alcohol acetyltransferase, gene not recorded
   enzyme: acetyl-coenzyme A:acetyl alcohol acetyltransferase [Clarkia breweri], encoded by BEAT

Genes (6): BSMT1, SAMT1, BEBT, BPBT, AT16, BEAT

Identifier: PWY-4203
Pathway class: Metabolic Clusters; Volatile Benzenoid Biosynthesis
Expected taxonomic range: Magnoliopsida
